Pathway: lipid IV(A) biosynthesis
Organism: Salmonella newport (strain SL254)

Class: Glycolipid biosynthesis

Sub-pathway: lipid IV(A) from (3R)-3-hydroxytetradecanoyl-[acyl-carrier-protein] and UDP-N-acetyl-alpha-D-glucosamine
Step 1 of 6: Acyl-[acyl-carrier-protein]--UDP-N-acetylglucosamine O-acyltransferase, gene lpxA (SNSL254_A0250), UniProt B4SV10, EC 2.3.1.129
  a (3R)-hydroxyacyl-[ACP] + UDP-N-acetyl-alpha-D-glucosamine = a UDP-3-O-[(3R)-3-hydroxyacyl]-N-acetyl-alpha-D-glucosamine + holo-[ACP] [RHEA:67812]
  Location: Cytoplasm
  Function: Involved in the biosynthesis of lipid A, a phosphorylated glycolipid that anchors the lipopolysaccharide to the outer membrane of the cell.
  Evidence for the pathway: by sequence model
Step 2 of 6: UDP-3-O-acyl-N-acetylglucosamine deacetylase, gene lpxC (SNSL254_A0146), UniProt B4SU56, EC 3.5.1.108
  a UDP-3-O-[(3R)-3-hydroxyacyl]-N-acetyl-alpha-D-glucosamine + H2O = a UDP-3-O-[(3R)-3-hydroxyacyl]-alpha-D-glucosamine + acetate [RHEA:67816]
  Cofactors: Zn(2+)
  Function: Catalyzes the hydrolysis of UDP-3-O-myristoyl-N-acetylglucosamine to form UDP-3-O-myristoylglucosamine and acetate, the committed step in lipid A biosynthesis.
  Evidence for the pathway: by sequence model
Step 4 of 6: UDP-2,3-diacylglucosamine hydrolase, gene lpxH (SNSL254_A0588), UniProt B4SXP0, EC 3.6.1.54
  UDP-2-N,3-O-bis[(3R)-3-hydroxytetradecanoyl]-alpha-D-glucosamine + H2O = 2-N,3-O-bis[(3R)-3-hydroxytetradecanoyl]-alpha-D-glucosaminyl 1-phosphate + UMP + 2 H(+) [RHEA:25213]
  Cofactors: Mn(2+)
  Location: Cell inner membrane; Peripheral membrane protein; Cytoplasmic side
  Function: Hydrolyzes the pyrophosphate bond of UDP-2,3-diacylglucosamine to yield 2,3-diacylglucosamine 1-phosphate (lipid X) and UMP by catalyzing the attack of water at the alpha-P atom. Involved in the biosynthesis of lipid A, a phosphorylated glycolipid that anchors the lipopolysaccharide to the outer membrane of the cell.
  Evidence for the pathway: by sequence model
Step 5 of 6: Lipid-A-disaccharide synthase, gene lpxB (SNSL254_A0251), UniProt B4SV11, EC 2.4.1.182
  2-N,3-O-bis[(3R)-3-hydroxytetradecanoyl]-alpha-D-glucosaminyl 1-phosphate + UDP-2-N,3-O-bis[(3R)-3-hydroxytetradecanoyl]-alpha-D-glucosamine = lipid A disaccharide (E. coli) + UDP + H(+) [RHEA:22668]
  a lipid X + a UDP-2-N,3-O-bis[(3R)-3-hydroxyacyl]-alpha-D-glucosamine = a lipid A disaccharide + UDP + H(+) [RHEA:67828]
  Evidence for the pathway: by sequence model
Step 6 of 6: Tetraacyldisaccharide 4'-kinase, gene lpxK (SNSL254_A1018), UniProt B4T149, EC 2.7.1.130
  a lipid A disaccharide + ATP = a lipid IVA + ADP + H(+) [RHEA:67840]
  Function: Transfers the gamma-phosphate of ATP to the 4'-position of a tetraacyldisaccharide 1-phosphate intermediate (termed DS-1-P) to form tetraacyldisaccharide 1,4'-bis-phosphate (lipid IVA).
  Evidence for the pathway: by sequence model
